Organism: Homo sapiens

Regulation collected from pathway and interaction resources:
TRIM28 (Transcription intermediary factor 1-beta) regulates transcription of [this gene product] [PAZAR; PMID 17542650]

Intercellular roles and location: adhesion, ecm, extracellular, matrix adhesion, secreted

Target: TNN
Identifier: Q9UQP3
Protein name: Tenascin-N